Curated chemical-gene interactions, Comparative Toxicogenomics Database
Organism: Rattus norvegicus

The compound results in decreased expression of mRNA:
- Bax, Casp3 (PMID 30481499)

The compound results in increased expression of mRNA:
- Bcl2 (PMID 30481499)

The compound results in decreased expression of protein:
- Cycs (PMID 30481499)

Interactions in context:
- the compound inhibits the reaction [aluminum maltolate results in increased expression of BAX mRNA] (PMID 30481499)
- the compound inhibits the reaction [aluminum maltolate results in decreased expression of BCL2 mRNA] (PMID 30481499)
- the compound inhibits the reaction [aluminum maltolate results in increased activity of CASP3 protein] (PMID 30481499)
- the compound inhibits the reaction [aluminum maltolate results in increased expression of CASP3 mRNA] (PMID 30481499)
- the compound inhibits the reaction [Propofol results in increased cleavage of CASP3 protein] (PMID 36640868)
- the compound inhibits the reaction [aluminum maltolate results in increased expression of CYCS protein] (PMID 30481499)
- the compound inhibits the reaction [Propofol results in decreased expression of TRPC6 protein] (PMID 36640868)

Effects on cell and tissue processes:
- the compound inhibits the reaction [Propofol results in increased apoptotic process], in Cerebral Cortex (PMID 36640868)
- the compound inhibits the reaction [Propofol affects learning] (PMID 36640868)
- the compound inhibits the reaction [aluminum maltolate results in increased lipid oxidation], in PC12 Cells (PMID 30481499)
- the compound inhibits the reaction [[aluminum maltolate results in increased lipid oxidation] which results in increased abundance of Malondialdehyde], in PC12 Cells (PMID 30481499)
- the compound inhibits the reaction [Propofol affects memory] (PMID 36640868)
- the compound inhibits the reaction [aluminum maltolate results in increased negative regulation of cell population proliferation], in PC12 Cells (PMID 30481499)
- the compound inhibits the reaction [aluminum maltolate results in increased negative regulation of glutathione peroxidase activity], in PC12 Cells (PMID 30481499)
- the compound inhibits the reaction [aluminum maltolate results in increased negative regulation of mitochondrial membrane potential], in PC12 Cells (PMID 30481499)
- the compound results in increased negative regulation of reactive oxygen species biosynthetic process, in PC12 Cells (PMID 30481499)
- the compound inhibits the reaction [aluminum maltolate results in increased negative regulation of superoxide dismutase activity], in PC12 Cells (PMID 30481499)
- the compound inhibits the reaction [aluminum maltolate results in increased positive regulation of apoptotic process], in PC12 Cells (PMID 30481499)
- the compound results in increased positive regulation of glutathione peroxidase activity, in PC12 Cells (PMID 30481499)
- the compound inhibits the reaction [aluminum maltolate results in increased positive regulation of reactive oxygen species biosynthetic process], in PC12 Cells (PMID 30481499)
- the compound results in increased positive regulation of superoxide dismutase activity, in PC12 Cells (PMID 30481499)

Compound: hyperforin (MeSH C001654)
